MNXR193067: reaction in the MetaNetX namespace

Reaction: a [C-phycoerythrin beta-subunit]-Cys84-phycoerythrobilin (MNXM148731) + 2 H(+) (MNXM1) = an apo-[C-phycoerythrin beta-subunit] (MNXM148906) + (3Z)-Phycoerythrobilin (MNXM733864)
Mass and charge balanced.
Compounds:
- a [C-phycoerythrin beta-subunit]-Cys84-phycoerythrobilin (MNXM148731; metacycM:beta-C-phycoerythrins-PEB84), C36H41N5O7S*2, charge -2, SMILES [*]N[C@@H](CS[C@H](C)C1/C(=C/C2=C(C)C(CCC(=O)[O-])=C(/C=C3\N=C(C[C@H]4NC(=O)C(C=C)=C4C)C(C)=C3CCC(=O)[O-])N2)NC(=O)[C@@H]1C)C([*])=O
- H(+) (MNXM1; mnx:PROTON), H, charge 1, SMILES [H+]
- an apo-[C-phycoerythrin beta-subunit] (MNXM148906; metacycM:Apo-beta-C-phycoerythrins), C3H5NOS*2, charge 0, SMILES [*]N[C@@H](CS)C([*])=O
- (3Z)-Phycoerythrobilin (MNXM733864; keggC:C05912), C33H38N4O6, charge 0, SMILES C=CC1=C(C)[C@@H](CC2=N/C(=C\C3=C(CCC(=O)O)C(C)=C(/C=C4\NC(=O)[C@H](C)\C4=C\C)N3)C(CCC(=O)O)=C2C)NC1=O
EC numbers: 4.4.1

The same reaction in each source database:
- MetaCyc RXN-21358: a [C-phycoerythrin beta-subunit]-Cys84-phycoerythrobilin <= an apo-[C-phycoerythrin beta-subunit] + (3Z)-phycoerythrobilin
